Reaction: L-dehydroascorbate + 2 H2O = L-ascorbate + H2O2
Mass and charge balanced.
Compounds:
- L-dehydroascorbate (MNXM1108063; chebi:58539), C6H5O6, charge -1, SMILES O=C1O[C-]([C@@H](O)CO)C(=O)C1=O
- H2O (WATER; mnx:WATER), H2O, charge 0, SMILES [H]O[H]
- L-ascorbate (MNXM727871; chebi:38290), C6H7O6, charge -1, SMILES O=C1O[C@H]([C@@H](O)CO)C([O-])=C1O
- H2O2 (MNXM732620; chebi:16240), H2O2, charge 0, SMILES [H]OO[H]

The same reaction in each source database:
- Rhea: L-ascorbate + H2O2 = L-dehydroascorbate + 2 H2O

Names: L-ascorbate peroxidase
EC numbers: 1.11.1.11 (L-ascorbate peroxidase)
Source identifiers: Rhea 22996
MetaNetX MNXR191908
